MNXR202606: reaction in the MetaNetX namespace

Reaction: uridine-5'-aldehyde (MNXM1100676) + L-threonine (MNXM142) = (5'S,6'S)-C-glycyluridine (MNXM1410528) + acetaldehyde (MNXM75)
Mass and charge balanced.
Compounds:
- uridine-5'-aldehyde (MNXM1100676; chebi:86258), C9H10N2O6, charge 0, SMILES O=C[C@H]1O[C@@H](N2C=CC(=O)NC2=O)[C@H](O)[C@@H]1O
- L-threonine (MNXM142; chebi:57926), C4H9NO3, charge 0, SMILES C[C@@H](O)[C@H]([NH3+])C(=O)[O-]
- (5'S,6'S)-C-glycyluridine (MNXM1410528; chebi:229461), C11H15N3O8, charge 0, SMILES [NH3+][C@H](C(=O)[O-])[C@H](O)[C@H]1O[C@@H](N2C=CC(=O)NC2=O)[C@H](O)[C@@H]1O
- acetaldehyde (MNXM75; chebi:15343), C2H4O, charge 0, SMILES CC=O

The same reaction in each source database:
- Rhea 77183: uridine-5'-aldehyde + L-threonine = (5'S,6'S)-C-glycyluridine + acetaldehyde
